Target: C2
Organism: Homo sapiens
Identifier: P06681
Protein name: Complement C2

Regulation collected from pathway and interaction resources:
1. MASP1 (Mannan-binding lectin serine protease 1) activates C2 [HPRD, InnateDB, SIGNOR; PMID 10946292, 11527969, 11907111]
2. MASP2 (Mannan-binding lectin serine protease 2) activates C2 [InnateDB, SIGNOR; PMID 11527969, 11907111]
3. C1QA+C1QB+C1QC+C1R+C1S complex activates C2 [SIGNOR; PMID 31331124]
4. Signalling regulators without a cited paper, each activates C2: C1QA [KEGG]
5. FOXP3 (Forkhead box protein P3) regulates transcription of C2 [HTRIdb; PMID 20554955]
6. Cleavage at Ser20 by C1R [SIGNOR; PMID 31331124]; C1QC [SIGNOR; PMID 31331124]; C1QA [SIGNOR; PMID 31331124]; C1QB [SIGNOR; PMID 31331124]; C1S [SIGNOR; PMID 31331124]; MASP2 [SIGNOR; PMID 11907111]; MASP1 [SIGNOR; PMID 11907111]
7. Cleavage at Arg243 by C1R [SIGNOR; PMID 31331124]; C1QC [SIGNOR; PMID 31331124]; C1QA [SIGNOR; PMID 31331124]; C1QB [SIGNOR; PMID 31331124]; C1S [SIGNOR; PMID 31331124]; MASP2 [SIGNOR; PMID 11907111]; MASP1 [SIGNOR; PMID 11907111]
8. Binding partners, no direction known: C1S [HINT, InnateDB; PMID 11527969, 2244876, 28742139]; C4B+2 [BioGRID, HINT, HPRD, InnateDB, Wang; PMID 10946278, 11341920]

Intercellular roles and location: ecm, extracellular, secreted
SIGNOR pathways: Complement Signaling